RHEA:19357: stachydrine N-demethylase

Enzyme classification: EC 1.14.13.247, stachydrine N-demethylase
Equation: L-proline betaine + NADPH + O2 + H(+) = N-methyl-L-proline + formaldehyde + NADP(+) + H2O
Left side:
- L-proline betaine: CHEBI:35280; formula C7H13NO2, charge 0; SMILES C[N+]1(C)CCC[C@H]1C(=O)[O-]
- NADPH [NADPH(4−)]: CHEBI:57783; formula C21H26N7O17P3, charge -4; SMILES NC(=O)C1=CN([C@@H]2O[C@H](COP(=O)([O-])OP(=O)([O-])OC[C@H]3O[C@@H](n4cnc5c(N)ncnc54)[C@H](OP(=O)([O-])[O-])[C@@H]3O)[C@@H](O)[C@H]2O)C=CC1
- O2 [dioxygen]: CHEBI:15379; formula O2, charge 0; SMILES O=O
- H(+) [hydron]: CHEBI:15378; formula H, charge 1; SMILES [H+]
Right side:
- N-methyl-L-proline [N-methylproline zwitterion]: CHEBI:133743; formula C6H11NO2, charge 0; SMILES C[NH+]1CCC[C@H]1C(=O)[O-]
- formaldehyde: CHEBI:16842; formula CH2O, charge 0; SMILES C=O
- NADP(+) [NADP(3−)]: CHEBI:58349; formula C21H25N7O17P3, charge -3; SMILES NC(=O)c1ccc[n+]([C@@H]2O[C@H](COP(=O)([O-])OP(=O)([O-])OC[C@H]3O[C@@H](n4cnc5c(N)ncnc54)[C@H](OP(=O)([O-])[O-])[C@@H]3O)[C@@H](O)[C@H]2O)c1
- H2O [water]: CHEBI:15377; formula H2O, charge 0; SMILES O
Reaction SMILES (left to right): C[N+]1(C)CCC[C@H]1C(=O)[O-].NC(=O)C1=CN([C@@H]2O[C@H](COP(=O)([O-])OP(=O)([O-])OC[C@H]3O[C@@H](N4C=NC5=C4N=CN=C5N)[C@H](OP(=O)([O-])[O-])[C@@H]3O)[C@@H](O)[C@H]2O)C=CC1.O=O.[H+]>>C[NH+]1CCC[C@H]1C(=O)[O-].[H]C([H])=O.NC(=O)C1=CC=C[N+]([C@@H]2O[C@H](COP(=O)([O-])OP(=O)([O-])OC[C@H]3O[C@@H](N4C=NC5=C4N=CN=C5N)[C@H](OP(=O)([O-])[O-])[C@@H]3O)[C@@H](O)[C@H]2O)=C1.[H]O[H]
Status: approved, chemically balanced.
Cross-references: MetaCyc R501-RXN; KEGG R12512

Enzymes curated in Swiss-Prot (1 proteins, 1 organisms):
- Rhizobium meliloti (strain 1021) (Ensifer meliloti) (Sinorhizobium meliloti): stc2, Stachydrine N-demethylase (Q92ZP9; experimental; PMID:22224443)

Literature: PMID:22224443, PMID:24520058
